# Chondroitin N-acetylgalactosaminyltransferase
Organism: Homo sapiens
Source: UniProt family, family

Members (8):
1. B4GALNT3, B4GALNT4, CHPF, CHPF2, CHSY1, CHSY3, CSGALNACT1, CSGALNACT2